# 5-Nitro-ortho-anisidine
KEGG compound C19469
Also called: 2-Methoxy-5-nitroaniline

[Properties]
  Formula: C7H8N2O3
  Exact mass: 168.0535
  Mol weight: 168.15

[Cross-references]
  CAS: 99-59-2
  PubChem: 124490141
  ChEBI: 48977
